Organism: Homo sapiens
Type: enzyme
EC: 5.4.99.-, 5.4.99.28, 5.4.99.42
Location: Cytoplasmic
General function: Involved in RNA binding
Domains: PseudoU_synth_2 (PF00849)

## Associated metabolites
Pseudouridine

## Gene Ontology
Function: binding; catalytic activity; nucleic acid binding; isomerase activity; intramolecular transferase activity; rna binding; pseudouridine synthase activity
Process: metabolic process; macromolecule metabolic process; cellular macromolecule metabolic process; rna metabolic process; rna modification; pseudouridine synthesis

## References
PMID 14702039, PMID 15489334, PMID 18669648, PMID 17924679

Protein: RNA pseudouridylate synthase domain-containing protein 2 (gene RPUSD2, UniProt Q8IZ73, HMDBP09199, locus 15q13.3)